enabled by SAC1 Scer
GO-CAM causal activity model. Organism: Saccharomyces cerevisiae S288C.

Activities:
1. activity of SAC1 [PMID 32693712]
   is causally upstream of or within autophagosome-lysosome fusion [PMID 32693712]

Gene products: SAC1